Ligand: ZK110841
Type: synthetic organic

Targets:
DP1 receptor [PTGDR] (agonist, full agonist; pKi 9.5; human; PMID 9579725)
EP1 receptor [PTGER1] (agonist, partial agonist; pKi 6.8; human; PMID 11999132)